Ligand: saroglitazar
Type: synthetic organic, approved drug

Targets:
1. Peroxisome proliferator-activated receptor-α [PPARA] (agonist; pEC50 13.2; human; PMID 32339855)
2. Peroxisome proliferator-activated receptor-γ [PPARG] (agonist; pEC50 8.5; human; PMID 32339855)